microRNA: mmu-miR-215-5p
Species: Mus musculus
Database: miRTarBase
Content: experimentally tested microRNA to target interactions; genes are those of the organism named

Repressed targets with strong evidence (2):
- Ctnnbip1 (catenin beta interacting protein 1): Luciferase reporter assay, qRT-PCR, Western blot; PMID 27521659
- Fndc3b (fibronectin type III domain containing 3B): Luciferase reporter assay, qRT-PCR, Western blot; PMID 27521659

Tested and not found to be a functional target (1):
- Zeb2 (zinc finger E-box binding homeobox 2): Reporter assay; PMID 17360662

Weak evidence from HITS-CLIP, PMID 21258322 (1):
- Lyrm9 (LYR motif containing 9)

Weak evidence from HITS-CLIP, PMID 23142080 (2):
Myo9a, Nectin4

Weak evidence from HITS-CLIP, PMID 25083871 (2):
- Grb14 (growth factor receptor bound protein 14)
- Reep3 (receptor accessory protein 3)
